Taffi2014 - Extension of metabolic reconstruction of Pseudomonas putida KT2440 with aerobic pathway of PCBs degradation (BioModels MODEL1407250000): Pyruvate Met
Organism: Pseudomonas putida
2 reactions and 2 genes.

1. D-lactate dehydrogenase (LDH_D), EC 1.1.1.28
   D-Lactate + NAD+ <-> H+ + NADH + Pyruvate  (cytoplasm)
   Genes: PP_1649
   Evidence: PMID 5963505, 3030368, 3936609

2. L-Lactate dehydrogenase (ubiquinone) (L_LACD2), EC 1.1.2.3
   L-Lactate + Ubiquinone-8 -> Pyruvate + Ubiquinol-8  (cytoplasm)
   Genes: PP_4736
   Evidence: PMID 5963505, 3030368, 3936609